# cobaltochelatase CobS
KEGG ortholog K09882
Symbol: cobS
EC: 6.6.1.2

Reactions catalysed:
- Hydrogenobyrinate a,c diamide + Cobalt ion + ATP + H2O <=> Cob(II)yrinate a,c diamide + Orthophosphate + ADP + H+ (R05227)

Pathways:
- Porphyrin metabolism (map00860)
- Metabolic pathways (map01100)
- Biosynthesis of cofactors (map01240)

Modules:
- Cobalamin biosynthesis, aerobic, uroporphyrinogen III => precorrin 2 => cobyrinate a,c-diamide (M00925)

Functional classification:
- Enzymes > 6. Ligases > 6.6  Forming nitrogen-metal bonds > 6.6.1  Forming coordination complexes > 6.6.1.2  cobaltochelatase

Cross-references:
- COG: COG0714
- GO: 0051116

References:
- Lundqvist J et al. The AAA(+) motor complex of subunits CobS and CobT of cobaltochelatase visualized by single particle electron microscopy. J Struct Biol 167:227-34 (2009) doi:10.1016/j.jsb.2009.06.013
- Debussche L et al. Assay, purification, and characterization of cobaltochelatase, a unique complex enzyme catalyzing cobalt insertion in hydrogenobyrinic acid a,c-diamide during coenzyme B12 biosynthesis in Pseudomonas denitrificans. J Bacteriol 174:7445-51 (1992) PMID:1429466
